TAG lipase / steryl ester hydrolase / phospholipase A2 / LPA acyltransferase
KEGG ortholog K14674
Symbol: TGL4
EC: 3.1.1.3, 3.1.1.13, 3.1.1.4, 2.3.1.51

Reactions catalysed:
- Phosphatidylcholine + H2O <=> 1-Acyl-sn-glycero-3-phosphocholine + Fatty acid (R01315)
- Phosphatidylcholine + H2O <=> 1-Acyl-sn-glycero-3-phosphocholine + Arachidonate (R01317)
- Cholesterol ester + H2O <=> Cholesterol + Fatty acid (R01462)
- Phosphatidylethanolamine + H2O <=> 1-Acyl-sn-glycero-3-phosphoethanolamine + Fatty acid (R02053)
- Phosphatidate + CoA <=> 1-Acyl-sn-glycerol 3-phosphate + Acyl-CoA (R02241)
- Triacylglycerol + H2O <=> 1,2-Diacyl-sn-glycerol + Fatty acid (R02250)
- 1,2-Diacyl-sn-glycerol + H2O <=> 1-Acylglycerol + Fatty acid (R02687)
- Phosphatidylcholine + H2O <=> 1-Acyl-sn-glycero-3-phosphocholine + Linoleate (R07064)
- O-1-Alk-1-enyl-2-acyl-sn-glycero-3-phosphoethanolamine + H2O <=> 1-(1-Alkenyl)-sn-glycero-3-phosphoethanolamine + Carboxylate (R07379)
- 1-Radyl-2-acyl-sn-glycero-3-phosphocholine + H2O <=> 1-Organyl-2-lyso-sn-glycero-3-phosphocholine + Carboxylate (R07387)
- Phosphatidylcholine + H2O <=> 1-Acyl-sn-glycero-3-phosphocholine + (9Z,12Z,15Z)-Octadecatrienoic acid (R07859)

Pathways:
- Steroid biosynthesis (map00100)
- Glycerolipid metabolism (map00561)
- Glycerophospholipid metabolism (map00564)
- Ether lipid metabolism (map00565)
- Arachidonic acid metabolism (map00590)
- Linoleic acid metabolism (map00591)
- alpha-Linolenic acid metabolism (map00592)
- Metabolic pathways (map01100)
- Biosynthesis of secondary metabolites (map01110)

Modules:
- Triacylglycerol biosynthesis (M00089)
- Acylglycerol degradation (M00098)

Functional classification:
- Enzymes > 2. Transferases > 2.3  Acyltransferases > 2.3.1  Transferring groups other than aminoacyl groups > 2.3.1.51  1-acylglycerol-3-phosphate O-acyltransferase
- Enzymes > 3. Hydrolases > 3.1  Acting on ester bonds > 3.1.1  Carboxylic-ester hydrolases > 3.1.1.3  triacylglycerol lipase
- Enzymes > 3. Hydrolases > 3.1  Acting on ester bonds > 3.1.1  Carboxylic-ester hydrolases > 3.1.1.4  phospholipase A2
- Enzymes > 3. Hydrolases > 3.1  Acting on ester bonds > 3.1.1  Carboxylic-ester hydrolases > 3.1.1.13  sterol esterase

Genes in model organisms:
- Saccharomyces cerevisiae (budding yeast): TGL4, TGL5
- Arabidopsis thaliana (thale cress): SDP1-LIKE, SDP1
- Schizosaccharomyces pombe (fission yeast): ptl3
- Oryza sativa japonica (Japanese rice): 4327023, 4334536

Cross-references:
- GO: 0004806 0004771 0047499 0042171

References:
- Eastmond PJ. SUGAR-DEPENDENT1 encodes a patatin domain triacylglycerol lipase that initiates storage oil breakdown in germinating Arabidopsis seeds. Plant Cell 18:665-75 (2006) doi:10.1105/tpc.105.040543
- Athenstaedt K and Daum G. Tgl4p and Tgl5p, two triacylglycerol lipases of the yeast Saccharomyces cerevisiae are localized to lipid particles. J Biol Chem 280:37301-9 (2005) doi:10.1074/jbc.M507261200
